lhfpl5b (ZFIN:ZDB-GENE-080220-51)
Organism: Danio rerio
Type: Gene Ontology causal activity model

Annotated activities:
- lhfpl5b acts causally upstream of or within neuromast hair cell morphogenesis [PMID 32009898]
- lhfpl5b has no recorded molecular function [GO_REF:0000015]